Pathway figure: Tissue injected with B. asper venom
Paper: Viperid Envenomation Wound Exudate Contributes to Increased Vascular Permeability via a DAMPs/TLR-4 Mediated Pathway. Alexandra Rucavado, et al. Toxins (Basel). 2016 Dec;8(12):349. PMC5198544, Figure 3
Possible Homo sapiens genes, matched automatically to the figure's text: TLR4, IL1A, IL1B

Caption: Hypothetical summary of the proposed events occurring in tissue injected with B. asper venom. (A) Venom toxins, particularly snake venom metalloproteinases (SVMPs), PLA2s and hyaluronidases, induce direct damage to the tissue, especially acute muscle fiber necrosis and degradation of extracellular matrix components, such as those of the basement membrane of capillary vessels, and other matrix molecules, including hyaluronic acid. Acute inflammation ensues, with the release of many types of mediators that promote an increase in vascular permeability, recruitment of inflammatory cells, and pain. Such acute tissue damage is also associated with the release of multiple damage associated molecular pattern molecules (DAMPs), both intracellular and extracellular; (B) DAMPs act on a variety of cells, including endothelial cells, other resident cells, and incoming inflammatory leucocytes, to generate diverse tissue responses, such as increase in vascular permeability, and the synthesis of a variety of cytokines and chemokines, which further contribute to the inflammatory scenario in a highly complex interplay. ROS: Reactive oxygen species; LCs: leukotrienes; PGs: prostaglandins; NO: Nitric oxide.
